A KEGG ortholog group

## Pathways
- mTOR signaling pathway (map04150)
- Wnt signaling pathway (map04310)
- Hippo signaling pathway (map04390)
- Cadherin signaling (map04519)
- Signaling pathways regulating pluripotency of stem cells (map04550)
- Melanogenesis (map04916)
- Cushing syndrome (map04934)
- Alzheimer disease (map05010)
- Pathways of neurodegeneration - multiple diseases (map05022)
- Human papillomavirus infection (map05165)
- Pathways in cancer (map05200)
- Proteoglycans in cancer (map05205)
- Basal cell carcinoma (map05217)
- Breast cancer (map05224)
- Hepatocellular carcinoma (map05225)
- Gastric cancer (map05226)

## Functional classification
- KEGG Orthology (KO) > Brite Hierarchies > Protein families: signaling and cellular processes > Glycosaminoglycan binding proteins
- Glycosaminoglycan binding proteins > Heparan sulfate / Heparin > Morphogens

This ortholog is wingless-type MMTV integration site family, member 8.
KEGG ortholog K00714
Symbol: WNT8

## Genes in model organisms
- Homo sapiens (human): WNT8A, WNT8B
- Mus musculus (house mouse): Wnt8a, Wnt8b
- Drosophila melanogaster (fruit fly): wntD
- Rattus norvegicus (rat): Wnt8a, Wnt8b
- Danio rerio (zebrafish): wnt8a, wnt8b, wnt8-2

## References
- Saitoh T and Katoh M. Molecular cloning and characterization of human WNT8A. Int J Oncol 19:123-7 (2001) doi:10.3892/ijo.19.1.123
- Lako M et al. A novel mammalian wnt gene, WNT8B, shows brain-restricted expression in early development, with sharply delimited expression boundaries in the developing forebrain. Hum Mol Genet 7:813-22 (1998) PMID:9536085
